YNCM0009C (SGD:S000006729)
Organism: Saccharomyces cerevisiae S288C
Type: Gene Ontology causal activity model

Annotated activities:
- YNCM0009C acts in regulation of translation in response to stress [PMID 27609601]
- YNCM0009C acts in translational elongation [PMID 9023104]
- YNCM0009C has ribosome binding [PMID 27609601]
- YNCM0009C has translation repressor activity [PMID 27609601]
- YNCM0009C has triplet codon-amino acid adaptor activity [PMID 9023104]
Other statements:
- YNCM0009C (located in cytosol) [PMID 9023104]